Complement system regulators and receptors
Organism: Homo sapiens
Source: HGNC, mainclass

Members (29):
C3AR1, C4BPA, C4BPB, C5AR1, CD46, CD55, CD59, CD93, CFH, CFHR1, CFHR2, CFHR3, CFHR4, CFHR5, CFI, CLU, CR1, CR2, CSMD1, CSMD2, CSMD3, ELANE, F2, ITGAM, ITGAX, ITGB2, SERPING1, VSIG4, VTN